# Sinigrin-6-phosphate
KEGG compound C23240

Pathways:
* Glucosinolate biosynthesis (map00966)
* Biosynthesis of secondary metabolites (map01110)
